Reaction: NADPH:oxygen oxidoreductase (H2O2-forming, epimerising)
KEGG reaction R10636

[Equation]
alpha-NADPH + H+ + Oxygen <=> NADP+ + Hydrogen peroxide

[Compounds]
- NADP+ (C00006, C21H29N7O17P3)
- Oxygen (C00007, O2)
- Hydrogen peroxide (C00027, H2O2)
- H+ (C00080, H)
- alpha-NADPH (C20745)

[Substrate-product pairs]
- Oxygen / Hydrogen peroxide (RC02755)
- NADP+ / alpha-NADPH (RC03214)

[Enzymes]
- renalase (EC 1.6.3.5)
